Pathway figure: EMT transcription factors by Wnt/GSK3B/Beta-catenin/Snail and PI3K/AKT/GSK3B/Snail signaling
Paper: Targeting epithelial-mesenchymal transition pathway in hepatocellular carcinoma. Jaewhan Song. Clin Mol Hepatol. 2020 Oct;26(4):484-486. PMC7641543, F1
Possible Homo sapiens genes, matched automatically to the figure's text: EGF, EGFR, IRS1, GSK3B, APC, CTNNB1

Caption: Regulation of EMT transcription factors by Wnt/GSK3β/β-catenin/Snail and PI3K/AKT/GSK3β/Snail signaling. Activation of Wnt/β-catenin and PI3K/AKT pathways stimulates EMT pathway by suppressing GSK3β, which in turn is inhibited from destabilizing Snail. Suppression of GSK3β also stabilizes β-catenin, which in turn involved in the expression of EMT genes such as vimentin and EMT-TFs. Idelalisib and LY294002 are PI3K inhibitors, which prevent AKT activation. This leads to the release of GSK3 β from PI3K/AKT-mediated suppression. The active GSK3β then phosphorylates Snail, leading to its degradation. LRP, low-density-lipoprotein-related protein; GSK3β, glycogen synthase kinase 3β; TCF, T-cell factor; LEF, lymphoid enhancing factor; EMT-TFs, epithelial-mesenchymal transition-activating transcription factors; EGF, epidermal growth factor; EGFR, epidermal growth factor receptor; IRS1, insulin receptor substrate 1; PI3K, phosphoinositide 3-kinase; EMT, epithelial-to-mesenchymal transition.
